Caption: Epigenetic regulation of the mTOR signaling pathway in HCC.
Paper: Epigenetic Regulation of Hepatocellular Carcinoma Progression through the mTOR Signaling Pathway. Mengnan Guo, et al. Can J Gastroenterol Hepatol. 2021;2021:5596712. PMC8169250, F1
Pathway figure: Epigenetic Regulation of Hepatocellular Carcinoma Progression through the mTOR Signaling Pathway
